# Norethindrone (USP)
KEGG drug D00182
Also called: Norethisterone (JP19); Camila (TN); Micronor (TN); Primolut-N (TN)

Properties:
Formula: C20H26O2
Exact mass: 298.1933
Mol weight: 298.42

Efficacy:
Contraceptive, Progesterone receptor agonist

Targets:
NR3C3 (PGR)

Pathways of the targets:
Oocyte meiosis (hsa04114)
Progesterone-mediated oocyte maturation (hsa04914)
Estrogen signaling pathway (hsa04915)

Class:
Hormonal agent
DG02004  Progesterone
DG01666  Progesterone receptor agonist

Products:
AFFODEL (Naari Pte. Limited), CAMILA (Dr. Reddy's Labratories), CAMILA (Mayne Pharma), DEBLITANE (Northstar Rx LLC), EMZAHH (Aurobindo Pharma Limited), ERRIN (Dr. Reddy's Labratories), ERRIN (Mayne Pharma), ERRIN (Proficient Rx LP), HEATHER (Glenmark Pharmaceuticals), INCASSIA (Aurobindo Pharma Limited), JENCYCLA (Lupin Pharmaceuticals), LYLEQ (Afaxys Pharma), MELEYA (Xiromed LLC), NORA BE (Actavis Pharma), NORA BE (Teva Pharmaceuticals), NORETHINDRONE (A-S Medication Solutions), NORETHINDRONE (Apotex Corp.), NORETHINDRONE (Glenmark Pharmaceuticals), NORETHINDRONE (Lupin Pharmaceuticals), NORETHINDRONE (Mylan Pharmaceuticals), NORETHINDRONE (Mylan Pharmaceuticals), NORETHINDRONE (PD-Rx Pharmaceuticals), NORETHINDRONE (Proficient Rx LP), NORETHINDRONE (Proficient Rx LP), ORQUIDEA (Xiromed), SHAROBEL (Northstar Rx LLC)

Classification:
Anatomical Therapeutic Chemical (ATC) classification > G GENITO URINARY SYSTEM AND SEX HORMONES > G03 SEX HORMONES AND MODULATORS OF THE GENITAL SYSTEM > G03A HORMONAL CONTRACEPTIVES FOR SYSTEMIC USE > G03AC Progestogens > G03AC01 Norethisterone
Anatomical Therapeutic Chemical (ATC) classification > G GENITO URINARY SYSTEM AND SEX HORMONES > G03 SEX HORMONES AND MODULATORS OF THE GENITAL SYSTEM > G03D PROGESTOGENS > G03DC Estren derivatives > G03DC02 Norethisterone
USP drug classification > Contraceptives > Oral Progestins > Norethindrone
USP drug classification > Hormonal Agents, Stimulant/Replacement/Modifying (Sex Hormones/Modifiers) > Progestins > Norethindrone
Therapeutic category of drugs in Japan > 2  Agents affecting individual organs > 24  Hormones > 247  Estrogen and progesterone preparations > 2479  Others
Drug groups > Hormonal agent > DG02004  Progesterone > DG00456  Norethisterone
Drug groups > Hormonal agent > DG01666  Progesterone receptor agonist > DG00456  Norethisterone
Drug classes > Endocrine and hormonal agent > DG02004  Progesterone
Target-based classification of drugs > Nuclear receptors > Estrogen like receptors > 3-Ketosteroid receptor > NR3C3 (PGR)
Drugs listed in the Japanese Pharmacopoeia > Chemicals

Comment:
Progestin, Estren derivative
Same as: C05028
Therapeutic category: 2479
ATC code: G03AC01 G03DC02
Chemical structure group: DG00456
Product (DG00456): D00182<JP/US> D00953<US>
Product (mixture): D04483<JP/US> D09188<JP/US>

Cross-references:
CAS: 68-22-4
PubChem: 7847250
ChEBI: 7627
PDB-CCD: NDR[PDBj]
LigandBox: D00182
J-GLOBAL: J1.416H
